L-gulono-1,4-lactone lactonohydrolase
KEGG reaction R02933

## Equation
L-Gulono-1,4-lactone + H2O <=> L-Gulonate

## Compounds
* H2O (C00001, H2O)
* L-Gulonate (C00800, C6H12O7)
* L-Gulono-1,4-lactone (C01040, C6H10O6)

## Substrate-product pairs
* L-Gulonate / L-Gulono-1,4-lactone (RC00537)

## Pathways
* Ascorbate and aldarate metabolism (map00053)
* Metabolic pathways (map01100)
* Biosynthesis of cofactors (map01240)

## Modules
* Ascorbate biosynthesis, animals, glucose-1P => ascorbate (M00129)

## Enzymes
* gluconolactonase (EC 3.1.1.17)
* 1,4-lactonase (EC 3.1.1.25)

## Orthologs
* gluconolactonase (gnl, RGN, K01053): human RGN

## Cross-references
* RHEA: 42519
